Left side:
- a tetradecanoate ester [tetradecanoate ester]: CHEBI:87691; formula C14H27O2R, charge 0; SMILES *OC(=O)CCCCCCCCCCCCC
- H2O [water]: CHEBI:15377; formula H2O, charge 0; SMILES O
Right side:
- an aliphatic alcohol [aliphatic alcohol]: CHEBI:2571; formula HOR, charge 0; SMILES *O
- tetradecanoate: CHEBI:30807; formula C14H27O2, charge -1; SMILES CCCCCCCCCCCCCC(=O)[O-]
- H(+) [hydron]: CHEBI:15378; formula H, charge 1; SMILES [H+]
Reaction SMILES (left to right): *OC(=O)CCCCCCCCCCCCC.[H]O[H]>>*O.CCCCCCCCCCCCCC(=O)[O-].[H+]
Status: approved, chemically balanced.

Enzymes curated in Swiss-Prot (12 proteins, 3 organisms):
- Kineococcus radiotolerans (strain ATCC BAA-149 / DSM 14245 / SRS30216): cut, Cutinase (A6WFI5; physiological direction left-to-right; experimental; PMID:34705546)
- Mycobacterium tuberculosis (strain ATCC 25618 / H37Rv): Rv0045c, Esterase Rv0045c (I6XU97; experimental; PMID:20957207); lipY, Triacylglycerol lipase (I6Y2J4; experimental; PMID:26398213); TB22.2, Esterase Rv3036c (I6YF08; experimental; PMID:25224799); lipV, Lipase LipV (L0TC47; experimental; PMID:24234750); Rv0518, GDSL lipase Rv0518 (O33363; experimental; PMID:31125644); cut6, Carboxylesterase/lipase Culp6 (O53581; physiological direction left-to-right; experimental; PMID:19225166); lipL, Esterase/beta-lactamase LipL (P71778; experimental; PMID:26398213, PMID:26672466); Rv1288, Esterase Rv1288 (P9WM39; experimental; PMID:30560095); cut7, Carboxylesterase Culp1 (P9WP43; physiological direction left-to-right; experimental; PMID:19225166)
- Thermobifida fusca (Thermomonospora fusca): cut_1, Cutinase cut1 (G8GER6; physiological direction left-to-right; experimental; PMID:23604968); cut2, Cutinase cut2 (Q6A0I4; physiological direction left-to-right; experimental; PMID:23604968)

Literature: PMID:20957207, PMID:25224799, PMID:26212120, PMID:24234750, PMID:26398213, PMID:11029590

These participants make up RHEA:47388: a tetradecanoate ester + H2O = an aliphatic alcohol + tetradecanoate + H(+)
Gene Ontology function: GO:0106435 carboxylesterase activity
Specific form of: a fatty acid ester + H2O = an aliphatic alcohol + a fatty acid + H(+) (RHEA:59388)
